Reaction: Glycerate 3-phosphate + ATP <-> Glycerate 1,3-bisphosphate + ADP (SABIO-RK) (part 1 of 3)

Arthrospira platensis: phosphoglycerate kinase (EC 2.7.2.3). Source: The phosphoglycerate kinases from Trypanosoma brucei. A comparison of the glycosomal and the cytosolic isoenzymes and their sensitivity towards suramin (PMID 3830152).
  - Glycerate 3-phosphate + ATP => ADP + Glycerate 1,3-bisphosphate; rate law Random Bi Bi; pH 7.6, 25 °C; Km(ATP) 0.00044 ± 0.00014 M, Km(ATP) 0.00123 ± 0.00054 M, Km(Glycerate 3-phosphate) 0.00233 ± 0.00112 M, Km(Glycerate 3-phosphate) 0.0054 ± 0.00081 M
Entamoeba histolytica: phosphoglycerate kinase (GTP) (EC 2.7.2.10). Source: Phosphoglycerate kinase (GTP). An enzyme from Entamoeba histolytica selective for guanine nucleotides (PMID 4365563).
  - Glycerate 1,3-bisphosphate + ADP => ATP + Glycerate 3-phosphate; pH 7, 30 °C; Vmax 0.0001667 mol s^-1 g^-1, Vmax/Km(ADP) 16.67 s^-1 g^-1, Km(ADP) 0.01 M
  - ATP + Glycerate 3-phosphate => Glycerate 1,3-bisphosphate + ADP; pH 7, 30 °C; Vmax/Km(ATP) 16.67 s^-1 g^-1, Km(ATP) 0.0012 M, concentration(Glycerate 3-phosphate) 0.002 M, Vmax 2.5e-05 mol s^-1 g^-1
Fasciola hepatica: phosphoglycerate kinase (EC 2.7.2.3), Q45UT3. Source: Mechanism of action of MK-401 against Fasciola hepatica: inhibition of phosphoglycerate kinase (PMID 7088033).
  - ATP + Glycerate 3-phosphate => Glycerate 1,3-bisphosphate + ADP; inhibited by 4-Amino-6-trichloroethenyl-1,3-benzenedisulfonamide; rate law Competitive inhibition; pH 8.5, 25 °C; concentration(Glycerate 3-phosphate) 0 to 0.01 M, concentration(ATP) 0 to 0.002 M, Ki(4-Amino-6-trichloroethenyl-1,3-benzenedisulfonamide) 0.00029 ± 2e-05 M, concentration(4-Amino-6-trichloroethenyl-1,3-benzenedisulfonamide) 0 to 0.00105 M
  - ATP + Glycerate 3-phosphate => ADP + Glycerate 1,3-bisphosphate; inhibited by 4-Amino-6-heptafluoropropyl-1,3-benzenedisulfonamide; rate law Competitive inhibition; pH 8.5, 25 °C; concentration(ATP) 0 to 0.002 M, Ki(4-Amino-6-heptafluoropropyl-1,3-benzenedisulfonamide) 0.00136 M, concentration(4-Amino-6-heptafluoropropyl-1,3-benzenedisulfonamide) 0 to 0.00095 M, concentration(Glycerate 3-phosphate) 0 to 0.01 M
  - Glycerate 3-phosphate + ATP => Glycerate 1,3-bisphosphate + ADP; inhibited by 4-Amino-6-pentafluoroethyl-1,3-benzenedisulfonamide; rate law Competitive inhibition; pH 8.5, 25 °C; concentration(4-Amino-6-pentafluoroethyl-1,3-benzenedisulfonamide) 0 to 0.00108 M, concentration(Glycerate 3-phosphate) 0 to 0.01 M, concentration(ATP) 0 to 0.002 M, Ki(4-Amino-6-pentafluoroethyl-1,3-benzenedisulfonamide) 0.00103 M
  - ATP + Glycerate 3-phosphate => Glycerate 1,3-bisphosphate + ADP; inhibited by 4-Amino-6-fluoromethyl-1,3-benzenedisulfonamide; rate law Competitive inhibition; pH 8.5, 25 °C; concentration(Glycerate 3-phosphate) 0 to 0.01 M, concentration(ATP) 0 to 0.002 M, Ki(4-Amino-6-fluoromethyl-1,3-benzenedisulfonamide) 0.0022 M, concentration(4-Amino-6-fluoromethyl-1,3-benzenedisulfonamide) 0 to 0.00126 M
  - Glycerate 3-phosphate + ATP => ADP + Glycerate 1,3-bisphosphate; inhibited by Chloraminophenamide; rate law Competitive inhibition; pH 8.5, 25 °C; concentration(ATP) 0 to 0.002 M, concentration(Chloraminophenamide) 0 to 0.0014 M, Ki(Chloraminophenamide) 0.00226 M, concentration(Glycerate 3-phosphate) 0 to 0.01 M
Geobacillus stearothermophilus: phosphoglycerate kinase (EC 2.7.2.3), pgk (P18912). Source: Phosphoglycerate kinase from Bacillus stearothermophilus (PMID 7154941).
  - ATP + Glycerate 3-phosphate => ADP + Glycerate 1,3-bisphosphate; rate law Michaelis-Menten; pH 7.6, 25 °C; Km(ATP) 0.0029 M, concentration(Glycerate 3-phosphate) 0.012 M, Vmax 0.009284 katal g^-1
  - ATP + Glycerate 3-phosphate => ADP + Glycerate 1,3-bisphosphate; rate law Michaelis-Menten; pH 7.6, 25 °C; Vmax 0.009284 katal g^-1, concentration(ATP) 0.0024 M, Km(Glycerate 3-phosphate) 0.0022 M
  - ATP + Glycerate 3-phosphate => Glycerate 1,3-bisphosphate + ADP; specific enz. activity 0.02333 katal g^-1, concentration(Glycerate 3-phosphate) 0.012 M, concentration(ATP) 0.0024 M
Hippoglossus hippoglossus: phosphoglycerate kinase (EC 2.7.2.3).
  - ATP + Glycerate 3-phosphate => Glycerate 1,3-bisphosphate + ADP; rate law Michaelis-Menten; pH 7.5, 25 °C; concentration(ATP) 0.0025 M, Km(Glycerate 3-phosphate) 0.005 ± 0.001 M, concentration(Glycerate 3-phosphate) 0.004 to 0.02 M, concentration(unknown compound) 5e-10 to 1e-09 M, kcat 600 ± 80 s^-1
Hippoglossus stenolepis: phosphoglycerate kinase (EC 2.7.2.3). Source: Halibut muscle 3-phosphoglycerate kinase. Chemical and physical properties of the enzyme and its substrate complexes (PMID 6982068).
  - Glycerate 3-phosphate + ATP => ADP + Glycerate 1,3-bisphosphate; tissue muscle; rate law Michaelis-Menten; pH 7.4, 25 °C; concentration(Glycerate 3-phosphate) 0.01 M, concentration(ATP) 5e-05 to 0.01 M, specific enz. activity 0.0135 ± 0.0003333 katal g^-1, kcat 570 ± 25 s^-1, Km(ATP) 0.00051 M
  - ATP + Glycerate 3-phosphate => Glycerate 1,3-bisphosphate + ADP; tissue muscle; rate law Michaelis-Menten; pH 7.4, 25 °C; kcat 570 ± 25 s^-1, concentration(ATP) 0.004 M, Km(Glycerate 3-phosphate) 0.00133 M, specific enz. activity 0.0135 ± 0.0003333 katal g^-1, concentration(Glycerate 3-phosphate) 5e-05 to 0.035 M
Homo sapiens: phosphoglycerate kinase (EC 2.7.2.3).
  - Glycerate 3-phosphate + ATP => Glycerate 1,3-bisphosphate + ADP; rate law Noncompetitive inhibition; pH 8, 25 °C; concentration(GDP) 0 to 0.0005 M, concentration(ATP) 0.0005 M, concentration(Glycerate 3-phosphate) 0.0005 to 0.004 M, Ki(GDP) 0.0002 ± 5e-05 M, Ki(GDP) 5e-05 ± 1e-05 M, Ki(GDP) 0.0001 ± 2e-05 M, Ki(GDP) 0.00042 ± 0.00011 M
  - ATP + Glycerate 3-phosphate => Glycerate 1,3-bisphosphate + ADP; rate law Competitive inhibition; pH 8, 25 °C; concentration(ATP) 0.0002 to 0.002 M, concentration(GDP) 0 to 0.0005 M, concentration(Glycerate 3-phosphate) 0.001 M, Ki(GDP) 9e-05 ± 1e-05 M, Ki(GDP) 0.0001 ± 1e-05 M
  - Glycerate 3-phosphate + ATP => ADP + Glycerate 1,3-bisphosphate; rate law Competitive inhibition; pH 8, 25 °C; concentration(Glycerate 3-phosphate) 0.00025 to 0.001 M, Ki(Glycerate) 0.0038 ± 0.0006 M, concentration(ATP) 0.0005 M, concentration(Glycerate) 0 to 0.005 M, Ki(Glycerate) 0.004 ± 0.0007 M
  - Glycerate 1,3-bisphosphate + ADP => Glycerate 3-phosphate + ATP; pH 7.5, 25 °C; Km(Glycerate 1,3-bisphosphate) 2e-06 M, Km(ADP) 0.000125 M, Vmax 0.02725 katal g^-1
  - Glycerate 3-phosphate + ATP => ADP + Glycerate 1,3-bisphosphate; pH 7.5, 25 °C; Km(Glycerate 3-phosphate) 0.000375 M, Km(ATP) 0.00056 M, Vmax 0.009367 katal g^-1, concentration(ATP) 0.0003 to 0.005 M, concentration(Glycerate 3-phosphate) 0 to 0.01 M
  - Glycerate 1,3-bisphosphate + ADP => ATP + Glycerate 3-phosphate; pH 7.5, 25 °C; Vmax 0.02857 katal g^-1, Km(ADP) 0.000111 M, Km(Glycerate 1,3-bisphosphate) 2.7e-06 M
  - ATP + Glycerate 3-phosphate => Glycerate 1,3-bisphosphate + ADP; pH 7.5, 25 °C; concentration(ATP) 0.0003 to 0.005 M, Km(ATP) 0.00057 M, concentration(Glycerate 3-phosphate) 0 to 0.01 M, Km(Glycerate 3-phosphate) 0.000345 M, Vmax 0.009334 katal g^-1
  - Glycerate 1,3-bisphosphate + ADP => Glycerate 3-phosphate + ATP; rate law Michaelis-Menten; recombinant; pH 6.9, 25 °C; concentration(ADP) 0.0004 M, Km(Glycerate 1,3-bisphosphate) 2.5e-06 M, Vmax 0.02725 katal g^-1
Homo sapiens: phosphoglycerate kinase (EC 2.7.2.3), PGK1 (P00558). Source: Properties and mechanism of human erythrocyte phosphoglycerate kinase (PMID 1112804).
  - Glycerate 3-phosphate + ATP => ADP + Glycerate 1,3-bisphosphate; tissue erythrocyte; cofactor Mg2+; Kd(Glycerate 3-phosphate) 0.0009 ± 0.00035 M, concentration(Glycerate 3-phosphate) 0.0005 to 0.002 M, Kd(ATP) 0.00047 ± 0.0001 M, concentration(ATP) 0.0001 to 0.001 M, Vmax 0.009167 mol s^-1 g^-1, Kd(ATP) 0.00042 ± 0.00011 M, Kd(Glycerate 3-phosphate) 0.00081 ± 0.00023 M
  - Glycerate 3-phosphate + ATP => Glycerate 1,3-bisphosphate + ADP; tissue erythrocyte; cofactor Mn2+; Kd(Glycerate 3-phosphate) 0.00047 ± 0.00028 M, Kd(ATP) 0.00019 ± 0.00011 M, Kd(Glycerate 3-phosphate) 0.00073 ± 0.00049 M, Vmax 0.005 mol s^-1 g^-1, Kd(ATP) 0.0003 ± 0.00022 M
  - ATP + Glycerate 3-phosphate => ADP + Glycerate 1,3-bisphosphate; tissue erythrocyte; cofactor Ca2+; Vmax 0.004667 mol s^-1 g^-1, Kd(Glycerate 3-phosphate) 0.00069 ± 0.00016 M, Kd(ATP) 0.00013 ± 2e-05 M, Kd(Glycerate 3-phosphate) 0.0009 ± 0.00033 M, Kd(ATP) 0.00017 ± 7e-05 M
  - ATP + Glycerate 3-phosphate => ADP + Glycerate 1,3-bisphosphate; tissue erythrocyte; cofactor Mg2+; rate law Competitive inhibition; pH 8, 25 °C; concentration(Glycerate 3-phosphate) 0.002 M, Kd(Glycerate 3-phosphate) 0.0009 M, concentration(ATP) 0.0008 to 0.002 M, concentration(ADP) 0 to 0.001 M, Kd(Glycerate 3-phosphate) 0.0109 M, Ki(ADP) 0.00022 ± 1e-05 M, Ki(ADP) 8e-05 ± 1e-05 M
  - Glycerate 3-phosphate + ATP => Glycerate 1,3-bisphosphate + ADP; tissue erythrocyte; cofactor Mg2+; rate law Noncompetitive inhibition; pH 8, 25 °C; Ki(ADP) 0.00333 ± 0.00032 M, concentration(ADP) 0 to 0.001 M, Ki(ADP) 5e-05 ± 1e-05 M, concentration(Glycerate 3-phosphate) 0.0005 to 0.004 M, Kd(ATP) 0.00042 M, Ki(ADP) 0.00016 ± 5e-05 M, concentration(ATP) 0.001 M, Ki(ADP) 0.00099 ± 0.00011 M, Kd(ATP) 0.00047 M
  - ATP + Glycerate 3-phosphate => Glycerate 1,3-bisphosphate + ADP; tissue erythrocyte; inhibited by Glycerate; cofactor Mg2+; rate law Noncompetitive inhibition; pH 8, 25 °C; Ki(Glycerate) 0.012 ± 0.008 M, concentration(Glycerate) 0 to 0.005 M, concentration(Glycerate 3-phosphate) 0.0005 M, Ki(Glycerate) 0.019 ± 0.012 M, concentration(ATP) 0.00025 to 0.001 M, Ki(Glycerate) 0.0022 ± 0.0007 M, Ki(Glycerate) 0.0034 ± 0.0014 M
Homo sapiens: phosphoglycerate kinase (EC 2.7.2.3), PGK1 (P00558). Source: Human phosphoglycerate kinase (PMID 1134351).
  - Glycerate 3-phosphate + ATP => Glycerate 1,3-bisphosphate + ADP; tissue erythrocyte; pH 7.5, 25 °C; concentration(ATP) 0.005 M, concentration(Glycerate 3-phosphate) 0.01 M, Km(Glycerate 3-phosphate) 0.0011 M
Homo sapiens: phosphoglycerate kinase (EC 2.7.2.3), PGK1 (P00558). Source: Phosphorylation of pyrimidine L-deoxynucleoside analog diphosphates. Kinetics of phosphorylation and dephosphorylation of nucleoside analog diphosphates and triphosphates by 3-phosphoglycerate kinase (PMID 12080078).
  - Glycerate 1,3-bisphosphate + ADP => Glycerate 3-phosphate + ATP; tissue Hep-G2 cell; rate law Michaelis-Menten; recombinant; pH 7.5, 37 °C; Km(ADP) 0.0002325 ± 2.87e-05 M, kcat 6000 ± 2074 s^-1, concentration(Glycerate 1,3-bisphosphate) 0.004 M
  - Glycerate 3-phosphate + ATP => Glycerate 1,3-bisphosphate + ADP; tissue Hep-G2 cell; rate law Michaelis-Menten; recombinant; pH 7.5, 37 °C; concentration(Glycerate 3-phosphate) 0.004 M, Km(ATP) 5.88e-05 ± 1.15e-05 M, kcat 0.015 ± 0.002167 s^-1
  - ADP + Glycerate 1,3-bisphosphate => ATP + Glycerate 3-phosphate; tissue Hep-G2 cell; kcat 752.7 ± 161.3 s^-1, Km(ADP) 0.0006997 ± 1.39e-05 M, concentration(Glycerate 1,3-bisphosphate) 0.004 M
  - ADP + Glycerate 1,3-bisphosphate => Glycerate 3-phosphate + ATP; tissue Hep-G2 cell; Km(ADP) 0.00115 ± 1e-05 M, concentration(Glycerate 1,3-bisphosphate) 0.004 M, kcat 55.3 ± 15.3 s^-1
  - ADP + Glycerate 1,3-bisphosphate => ATP + Glycerate 3-phosphate; tissue Hep-G2 cell; Km(ADP) 0.0005385 ± 2.85e-05 M, kcat 99.8 ± 3 s^-1, concentration(Glycerate 1,3-bisphosphate) 0.004 M
  - ADP + Glycerate 1,3-bisphosphate => Glycerate 3-phosphate + ATP; tissue Hep-G2 cell; Km(ADP) 6.83e-05 ± 1e-07 M, concentration(Glycerate 1,3-bisphosphate) 0.004 M, kcat 56 ± 2.3 s^-1
  - ADP + Glycerate 1,3-bisphosphate => ATP + Glycerate 3-phosphate; tissue Hep-G2 cell; kcat 2350 ± 460.8 s^-1, concentration(Glycerate 1,3-bisphosphate) 0.004 M, Km(ADP) 0.0005586 ± 1.35e-05 M
  - Glycerate 3-phosphate + ATP => Glycerate 1,3-bisphosphate + ADP; tissue Hep-G2 cell; kcat 0.1067 ± 0.003333 s^-1, Km(ATP) 9.01e-05 ± 1.25e-05 M, concentration(Glycerate 3-phosphate) 0.004 M
  - ATP + Glycerate 3-phosphate => ADP + Glycerate 1,3-bisphosphate; tissue Hep-G2 cell; kcat 0.1767 ± 0.006667 s^-1, concentration(Glycerate 3-phosphate) 0.004 M, Km(ATP) 7.93e-05 ± 1.99e-05 M
  - ATP + Glycerate 3-phosphate => ADP + Glycerate 1,3-bisphosphate; tissue Hep-G2 cell; concentration(Glycerate 3-phosphate) 0.004 M, kcat 0.13 ± 0.015 s^-1, Km(ATP) 6.17e-05 ± 8.7e-06 M
  - Glycerate 3-phosphate + ATP => Glycerate 1,3-bisphosphate + ADP; tissue Hep-G2 cell; Km(ATP) 6.74e-05 ± 1.72e-05 M, kcat 0.05833 ± 0.01 s^-1, concentration(Glycerate 3-phosphate) 0.004 M
Homo sapiens: phosphoglycerate kinase (EC 2.7.2.3), PGK1 (P00558). Source: A single amino acid substitution (157 Gly----Val) in a phosphoglycerate kinase variant (PGK Shizuoka) associated with chronic hemolysis and myoglobinuria (PMID 1547346).
  - ATP + Glycerate 3-phosphate => ADP + Glycerate 1,3-bisphosphate; tissue leukocyte; specific enz. activity 4.25e-06 to 5.417e-06 katal g^-1, Km(Glycerate 3-phosphate) 0.00036 M, Km(ATP) 0.00041 M
  - Glycerate 3-phosphate + ATP => Glycerate 1,3-bisphosphate + ADP; tissue leukocyte; Km(ATP) 0.00033 M, specific enz. activity 3.333e-08 katal g^-1, Km(Glycerate 3-phosphate) 0.000385 M
Homo sapiens: phosphoglycerate kinase (EC 2.7.2.3), PGK1 (P00558). Source: Direct kinetic evidence that lysine 215 is involved in the phospho-transfer step of human 3-phosphoglycerate kinase (PMID 19530648).
  - Glycerate 3-phosphate + ATP => ADP + Glycerate 1,3-bisphosphate; concentration(3-Phosphoglycerate) 0.005 M, Km(ATP) 0.0016 ± 0.0001 M, kcat 0.05 ± 0.01 s^-1, concentration(Enzyme) 1e-05 M, kcat/Km(ATP) 30 M^-1 s^-1
  - ATP + Glycerate 3-phosphate => Glycerate 1,3-bisphosphate + ADP; recombinant; kcat/Km(ATP) 1.5e+05 M^-1 s^-1, concentration(Glycerate 3-phosphate) 0.005 M, concentration(unknown compound) 1e-07 M, Km(ATP) 1.7e-05 ± 1e-06 M, kcat 2.48 ± 0.1 s^-1
Homo sapiens: phosphoglycerate kinase (EC 2.7.2.3), PGK1 (P00558). Source: Molecular abnormality of phosphoglycerate kinase-Uppsala associated with chronic nonspherocytic hemolytic anemia (PMID 6933565).
  - Glycerate 1,3-bisphosphate + ADP => ATP + Glycerate 3-phosphate; tissue erythrocyte; rate law Michaelis-Menten; recombinant; pH 6.9, 25 °C; Km(ADP) 9.9e-05 M, concentration(ADP) 1e-05 to 0.001 M, Vmax 0.02725 katal g^-1
  - Glycerate 1,3-bisphosphate + ADP => Glycerate 3-phosphate + ATP; tissue erythrocyte; concentration(ADP) 1e-05 to 0.001 M, Km(ADP) 0.000556 M, Vmax 0.005117 katal g^-1
  - ADP + Glycerate 1,3-bisphosphate => ATP + Glycerate 3-phosphate; tissue erythrocyte; concentration(ADP) 0.0004 M, Vmax 0.005117 katal g^-1, Km(Glycerate 1,3-bisphosphate) 4.9e-06 M
  - Glycerate 3-phosphate + ATP => Glycerate 1,3-bisphosphate + ADP; tissue erythrocyte; rate law Michaelis-Menten; recombinant; pH 7.5, 25 °C; concentration(ATP) 3e-05 to 0.005 M, Km(ATP) 0.00032 M, concentration(Glycerate 3-phosphate) 0.01 M, Vmax 0.009367 katal g^-1
  - Glycerate 3-phosphate + ATP => Glycerate 1,3-bisphosphate + ADP; tissue erythrocyte; concentration(3-Phosphoglycerate) 0.01 M, Vmax 0.00265 katal g^-1, Km(ATP) 0.00093 M, concentration(ATP) 3e-05 to 0.005 M
  - Glycerate 3-phosphate + ATP => Glycerate 1,3-bisphosphate + ADP; tissue erythrocyte; rate law Michaelis-Menten; recombinant; pH 7.5, 25 °C; concentration(ATP) 0.005 M, Km(Glycerate 3-phosphate) 0.0006 M, concentration(Glycerate 3-phosphate) 0.000125 to 0.01 M, Vmax 0.009367 katal g^-1
Homo sapiens: phosphoglycerate kinase (EC 2.7.2.3), PGK1 (P00558). Source: Use of cultured lymphoblastoid cells for the study of abnormal enzymes: molecular abnormality of a phosphoglycerate kinase variant associated with hemolytic anemia (PMID 6941312).
  - Glycerate 3-phosphate + ATP => ADP + Glycerate 1,3-bisphosphate; tissue lymphoblastoid cell line; Km(Glycerate 3-phosphate) 0.000667 M, Km(ATP) 0.00087 M, concentration(ATP) 0.0003 to 0.005 M, Vmax 0.002883 katal g^-1, concentration(Glycerate 3-phosphate) 0 to 0.01 M
Homo sapiens: phosphoglycerate kinase (EC 2.7.2.3), PGK1 (P00558). Source: A new case of phosphoglycerate kinase deficiency: PGK Creteil associated with rhabdomyolysis and lacking hemolytic anemia (PMID 7082849).
  - ATP + Glycerate 3-phosphate => Glycerate 1,3-bisphosphate + ADP; tissue erythrocyte; concentration(Glycerate 3-phosphate) 0 to 0.002 M, concentration(ATP) 0.003 M, Km(Glycerate 3-phosphate) 0.0003 M
  - ATP + Glycerate 3-phosphate => Glycerate 1,3-bisphosphate + ADP; tissue erythrocyte; pH 8; concentration(ATP) 0.003 M, Km(Glycerate 3-phosphate) 0.0003 to 0.00047 M, concentration(Glycerate 3-phosphate) 0 to 0.002 M
  - ATP + Glycerate 3-phosphate => Glycerate 1,3-bisphosphate + ADP; tissue erythrocyte; pH 8; concentration(Glycerate 3-phosphate) 0.002 M, concentration(ATP) 0 to 0.003 M, Km(ATP) 0.00021 to 0.00026 M
  - Glycerate 3-phosphate + ATP => Glycerate 1,3-bisphosphate + ADP; tissue erythrocyte; concentration(ATP) 0 to 0.003 M, concentration(Glycerate 3-phosphate) 0.002 M, Km(Glycerate 3-phosphate) 0.0033 M
  - ADP + Glycerate 1,3-bisphosphate => Glycerate 3-phosphate + ATP; tissue erythrocyte; Km(Glycerate 1,3-bisphosphate) 2.4e-05 M, concentration(ADP) 0.0026 M, concentration(Glycerate 1,3-bisphosphate) 0 to 0.00113 M
  - Glycerate 1,3-bisphosphate + ADP => Glycerate 3-phosphate + ATP; tissue erythrocyte; pH 7.5; concentration(Glycerate 1,3-bisphosphate) 0 to 0.00113 M, concentration(ADP) 0.0026 M, Km(Glycerate 1,3-bisphosphate) 2.4e-05 to 3e-05 M
  - Glycerate 1,3-bisphosphate + ADP => ATP + Glycerate 3-phosphate; tissue erythrocyte; pH 7.5; concentration(Glycerate 1,3-bisphosphate) 0.00113 M, concentration(ADP) 0 to 0.0026 M, Km(ADP) 0.0002 to 0.00023 M
  - Glycerate 1,3-bisphosphate + ADP => Glycerate 3-phosphate + ATP; tissue erythrocyte; concentration(ADP) 0 to 0.0026 M, Km(ADP) 0.00111 M, concentration(Glycerate 1,3-bisphosphate) 0.00113 M
Homo sapiens: phosphoglycerate kinase (EC 2.7.2.3), PGK1 (P00558). Source: A study of phosphoglycerate kinase in human erythrocytes. II. Kinetic properties (PMID 953034).
  - ADP + Glycerate 1,3-bisphosphate => Glycerate 3-phosphate + ATP; tissue erythrocyte; cofactor Mg2+; rate law Hill Cooperativity; 37 °C; Km(Glycerate 1,3-bisphosphate) 1.9e-06 M, Hill coefficient(ADP) 0.8, concentration(ADP) 2.5e-05 to 0.0008 M, concentration(Mg2+) 0.001 M, concentration(unknown compound) 8.7e-07 mg/ml, concentration(Glycerate 1,3-bisphosphate) 1e-06 to 1.6e-05 M
  - Glycerate 1,3-bisphosphate + ADP => ATP + Glycerate 3-phosphate; tissue erythrocyte; cofactor Mg2+; rate law Hill Cooperativity; 37 °C; concentration(ADP) 0 to 0.0005 M, Hill coefficient(ADP) 1, concentration(Glycerate 1,3-bisphosphate) 1e-06 to 1.6e-05 M, concentration(Mg2+) 0.001 M, concentration(unknown compound) 8.7e-07 mg/ml, Km(ADP) 1.7e-05 M
  - Glycerate 1,3-bisphosphate + ADP => Glycerate 3-phosphate + ATP; tissue erythrocyte; cofactor Mg2+; rate law Hill Cooperativity; 37 °C; concentration(ADP) 2.5e-05 to 0.0004 M, Hill coefficient(ADP) 1, Km(Mg2+) 0.0005 M, concentration(unknown compound) 8.7e-07 mg/ml, concentration(Mg2+) 0.0001 to 0.0025 M
  - ADP + Glycerate 1,3-bisphosphate => ATP + Glycerate 3-phosphate; tissue erythrocyte; cofactor Mg2+; rate law Hill Cooperativity; 37 °C; concentration(unknown compound) 8.7e-07 mg/ml, Hill coefficient(ADP) 0.8, concentration(ADP) 0.0004 M, concentration(Mg2+) 0.000125 to 0.005 M, concentration(Glycerate 1,3-bisphosphate) 1e-06 to 1.6e-05 M, Km(Glycerate 1,3-bisphosphate) 9.8e-06 M
  - Glycerate 1,3-bisphosphate + ADP => Glycerate 3-phosphate + ATP; tissue erythrocyte; cofactor Mg2+; rate law Hill Cooperativity; 37 °C; concentration(Glycerate 1,3-bisphosphate) 1e-05 M, concentration(ADP) 1e-06 to 1.6e-05 M, concentration(unknown compound) 8.7e-07 mg/ml, Hill coefficient(ADP) 1, Km(ADP) 0.0001 M, concentration(Mg2+) 2e-06 to 1e-05 M
Mus musculus: phosphoglycerate kinase (EC 2.7.2.3), Pgk2 (P09041). Source: 3-Phosphoglycerate kinase isozymes and genetic variants from mouse (PMID 6891428).
  - Glycerate 3-phosphate + ATP => Glycerate 1,3-bisphosphate + ADP; tissue testis; pH 8, 25 °C; Km(ATP) 0.00042 M, concentration(Glycerate 3-phosphate) 0.006 M, concentration(ATP) 0 to 0.002 M, Vmax 0.0075 katal g^-1
  - Glycerate 1,3-bisphosphate + ADP => Glycerate 3-phosphate + ATP; tissue testis; Km(ADP) 0.00015 M
  - ATP + Glycerate 3-phosphate => Glycerate 1,3-bisphosphate + ADP; tissue testis; rate law Biphasic; pH 8, 25 °C; concentration(ATP) 0.002 M, Km(Glycerate 3-phosphate) 0.0007 M, Vmax 0.0075 katal g^-1, concentration(Glycerate 3-phosphate) 0 to 0.01 M, Km(Glycerate 3-phosphate) 0.0002 M
  - ATP + Glycerate 3-phosphate => Glycerate 1,3-bisphosphate + ADP; tissue testis; rate law Biphasic; pH 8, 25 °C; concentration(ATP) 0.002 M, Km(Glycerate 3-phosphate) 0.00015 M, Vmax 0.007167 katal g^-1, Km(Glycerate 3-phosphate) 0.0004 M, concentration(Glycerate 3-phosphate) 0 to 0.01 M
  - Glycerate 1,3-bisphosphate + ADP => Glycerate 3-phosphate + ATP; tissue testis; Km(ADP) 0.00019 M
  - Glycerate 3-phosphate + ATP => ADP + Glycerate 1,3-bisphosphate; tissue testis; pH 8, 25 °C; Vmax 0.007167 katal g^-1, concentration(ATP) 0 to 0.002 M, Km(ATP) 0.00037 M, concentration(Glycerate 3-phosphate) 0.006 M
  - ATP + Glycerate 3-phosphate => Glycerate 1,3-bisphosphate + ADP; tissue testis; pH 8, 25 °C; concentration(ATP) 0 to 0.002 M, Vmax 0.0001417 katal g^-1, Km(ATP) 3.8e-05 M, concentration(Glycerate 3-phosphate) 0.006 M
  - ADP + Glycerate 1,3-bisphosphate => Glycerate 3-phosphate + ATP; tissue testis; Km(ADP) 3.9e-05 M
  - Glycerate 3-phosphate + ATP => ADP + Glycerate 1,3-bisphosphate; tissue testis; rate law Biphasic; pH 8, 25 °C; concentration(Glycerate 3-phosphate) 0 to 0.01 M, Km(Glycerate 3-phosphate) 2.8e-05 M, Km(Glycerate 3-phosphate) 0.0004 M, concentration(ATP) 0.002 M, Vmax 0.0001417 katal g^-1
Mus musculus: phosphoglycerate kinase (EC 2.7.2.3), Pgk1 (P09411). Source: 3-Phosphoglycerate kinase isozymes and genetic variants from mouse (PMID 6891428).
  - ATP + Glycerate 3-phosphate => Glycerate 1,3-bisphosphate + ADP; tissue muscle; pH 8, 25 °C; Vmax 0.008334 katal g^-1, Km(ATP) 0.00022 M, concentration(ATP) 0 to 0.002 M, concentration(Glycerate 3-phosphate) 0.006 M
  - ADP + Glycerate 1,3-bisphosphate => Glycerate 3-phosphate + ATP; tissue muscle; Km(ADP) 0.00023 M
  - Glycerate 3-phosphate + ATP => Glycerate 1,3-bisphosphate + ADP; tissue muscle; pH 8, 25 °C; concentration(ATP) 0.002 M, concentration(Glycerate 3-phosphate) 0 to 0.01 M, Vmax 0.008334 katal g^-1, Km(Glycerate 3-phosphate) 0.00096 M
Oryctolagus cuniculus: phosphoglycerate kinase (EC 2.7.2.3). Source: The phosphoglycerate kinases from Trypanosoma brucei. A comparison of the glycosomal and the cytosolic isoenzymes and their sensitivity towards suramin (PMID 3830152).
  - ATP + Glycerate 3-phosphate => ADP + Glycerate 1,3-bisphosphate; tissue muscle; rate law Random Bi Bi; pH 7.6, 25 °C; Km(Glycerate 3-phosphate) 0.00062 ± 0.0003 M, Km(ATP) 0.00046 ± 8e-05 M, Km(ATP) 0.0011 ± 0.00045 M, Km(Glycerate 3-phosphate) 0.00136 ± 0.00051 M
Pseudomonas sp.: phosphoglycerate kinase (EC 2.7.2.3).
  - ATP + Glycerate 3-phosphate => ADP + Glycerate 1,3-bisphosphate; recombinant; pH 7.5, 25 °C; Km(ATP) 0.00024 M, kcat 540 s^-1, concentration(Glycerate 3-phosphate) 0 to 0.005 M, Km(Glycerate 3-phosphate) 0.00048 M, kcat/Km(Glycerate 3-phosphate) 1.126e+06 M^-1 s^-1, kcat 519 s^-1, concentration(ATP) 0 to 0.01 M, kcat/Km(ATP) 2.162e+06 M^-1 s^-1
Pseudomonas sp.: phosphoglycerate kinase (EC 2.7.2.3), pgk (Q9RBS3). Source: Structural, kinetic and calorimetric charecterization of the cold-active phosphoglycerate kinase from the antarctic Pseudomonas sp. TACII18 (PMID 10753921).
  - ATP + Glycerate 3-phosphate => Glycerate 1,3-bisphosphate + ADP; pH 7.5, 25 °C; Km(ATP) 0.00021 M, concentration(Glycerate 3-phosphate) 0 to 0.005 M, kcat 537 s^-1, kcat/Km(Glycerate 3-phosphate) 1.002e+06 M^-1 s^-1, Km(Glycerate 3-phosphate) 0.00053 M, kcat 500 s^-1, concentration(ATP) 0 to 0.01 M, kcat/Km(ATP) 2.38e+06 M^-1 s^-1
  - ATP + Glycerate 3-phosphate => Glycerate 1,3-bisphosphate + ADP; recombinant; pH 7.5, 25 °C; kcat 362 s^-1, concentration(ATP) 0 to 0.01 M, kcat/Km(ATP) 1.071e+06 M^-1 s^-1, concentration(Glycerate 3-phosphate) 0 to 0.005 M, Km(ATP) 0.00038 M, Km(Glycerate 3-phosphate) 0.00089 M, kcat 411 s^-1, kcat/Km(Glycerate 3-phosphate) 4.06e+05 M^-1 s^-1
Rattus norvegicus: phosphoglycerate kinase (EC 2.7.2.3), Pgk1 (P16617). Source: Control of glucose utilization in working perfused rat heart (PMID 7929251).
  - Glycerate 1,3-bisphosphate + ADP => ATP + Glycerate 3-phosphate; tissue heart; rate law Michaelis-Menten; pH 7.2, 38 °C; Vmax 0.251 ± 0.002917 M s^-1, Km(Glycerate 1,3-bisphosphate) 2.1e-05 M
  - Glycerate 3-phosphate + ATP => ADP + Glycerate 1,3-bisphosphate; tissue heart; rate law Michaelis-Menten; pH 7.2, 38 °C; Vmax 0.01598 ± 0.002817 M s^-1, Km(Glycerate 3-phosphate) 0.00051 M
  - Glycerate 1,3-bisphosphate + ADP => ATP + Glycerate 3-phosphate; tissue heart; rate law Michaelis-Menten; pH 7.2, 38 °C; Vmax 0.251 ± 0.002917 M s^-1, Km(ADP) 8e-06 M
  - Glycerate 3-phosphate + ATP => Glycerate 1,3-bisphosphate + ADP; tissue heart; rate law Michaelis-Menten; pH 7.2, 38 °C; Vmax 0.01598 ± 0.002817 M s^-1, Km(ATP) 0.000565 M
  - ADP + Glycerate 1,3-bisphosphate => ATP + Glycerate 3-phosphate; tissue heart; rate law Reversible Michaelis-Menten; pH 7.2, 38 °C; Km(Glycerate 1,3-bisphosphate) 2.1e-05 M, Vmax 0.01598 ± 0.002817 M s^-1, Km(Glycerate 3-phosphate) 0.00051 M, Vmax 0.251 ± 0.002917 M s^-1
Saccharomyces cerevisiae: phosphoglycerate kinase (EC 2.7.2.3).
  - ATP + Glycerate 3-phosphate => ADP + Glycerate 1,3-bisphosphate; pH 7.5, 25 °C; concentration(ATP) 0 to 0.01 M, kcat/Km(ATP) 9.3e+05 M^-1 s^-1, kcat 335 s^-1, Km(Glycerate 3-phosphate) 0.00059 M, concentration(Glycerate 3-phosphate) 0 to 0.005 M, kcat/Km(Glycerate 3-phosphate) 5.6e+05 M^-1 s^-1, kcat 345 s^-1, Km(ATP) 0.00037 M
  - Glycerate 3-phosphate + ATP => Glycerate 1,3-bisphosphate + ADP; rate law Random Bi Bi; pH 7.6, 25 °C; Km(ATP) 0.00019 M, Km(Glycerate 3-phosphate) 0.0006 M, Km(ATP) 0.00056 M, Km(Glycerate 3-phosphate) 0.00175 M
  - Glycerate 3-phosphate + ATP => Glycerate 1,3-bisphosphate + ADP; rate law Michaelis-Menten; pH 7.5, 25 °C; concentration(Glycerate 3-phosphate) 0.0019 M, concentration(unknown compound) 2e-05 to 0.0002 mg/ml, Km(ATP) 0.00016 M, concentration(ATP) 3.3e-05 to 0.033 M
  - Glycerate 3-phosphate + ATP => Glycerate 1,3-bisphosphate + ADP; rate law Michaelis-Menten; pH 7.5, 25 °C; Km(Glycerate 3-phosphate) 0.00019 M, concentration(Glycerate 3-phosphate) 4.1e-05 to 0.041 M, concentration(ATP) 0.0016 M, concentration(unknown compound) 2e-05 to 0.0002 mg/ml
  - ATP + Glycerate 3-phosphate => Glycerate 1,3-bisphosphate + ADP; pH 7.5, 25 °C; Km(Glycerate 3-phosphate) 0.00017 ± 2.5e-05 M, kcat 160 ± 6 s^-1, concentration(ATP) 0.005 M, kcat/Km(Glycerate 3-phosphate) 9.4e+05 ± 1.6e+05 M^-1 s^-1
  - ATP + Glycerate 3-phosphate => ADP + Glycerate 1,3-bisphosphate; pH 7.5, 4 °C; kcat 79 ± 3 s^-1, Km(Glycerate 3-phosphate) 0.00024 ± 4e-05 M, concentration(ATP) 0.005 M, kcat/Km(Glycerate 3-phosphate) 3.3e+05 ± 7e+04 M^-1 s^-1
  - Glycerate 3-phosphate + ATP => Glycerate 1,3-bisphosphate + ADP; pH 7.5, 4 °C; kcat/Km(Glycerate 3-phosphate) 4e+04 ± 1e+04 M^-1 s^-1, concentration(ATP) 0.005 M, Km(Glycerate 3-phosphate) 0.000225 ± 4e-05 M, kcat 8.1 ± 0.4 s^-1
  - Glycerate 3-phosphate + ATP => ADP + Glycerate 1,3-bisphosphate; pH 7.5, 4 °C; concentration(Glycerate 3-phosphate) 0.005 M, kcat/Km(ATP) 7.5e+05 ± 1.5e+05 M^-1 s^-1, Km(ATP) 0.00011 ± 2e-05 M, kcat 83 ± 3 s^-1
  - ATP + Glycerate 3-phosphate => Glycerate 1,3-bisphosphate + ADP; rate law Michaelis-Menten; pH 7.5, 25 °C; Km(Glycerate 3-phosphate) 0.00078 M, Vmax 0.008317 mol s^-1 g^-1, concentration(ATP) 0.005 M, concentration(Glycerate 3-phosphate) 0 to 0.05 M
  - Glycerate 3-phosphate + ATP => ADP + Glycerate 1,3-bisphosphate; rate law Michaelis-Menten; pH 7.5, 25 °C; Vmax 0.008333 mol s^-1 g^-1, Km(ATP) 0.00033 M, concentration(ATP) 0 to 0.005 M, concentration(Glycerate 3-phosphate) 0.03 M
  - ATP + Glycerate 3-phosphate => ADP + Glycerate 1,3-bisphosphate; rate law Michaelis-Menten; recombinant; Km(ATP) 0.00032 M, concentration(Glycerate 3-phosphate) 0.0025 M, concentration(ATP) 0 to 0.0001 M
  - ATP + Glycerate 3-phosphate => ADP + Glycerate 1,3-bisphosphate; rate law Michaelis-Menten; pH 8, 22 °C; concentration(ATP) 0 to 0.0043 M, Km(ATP) 0.00043 M
  - ATP + Glycerate 3-phosphate => ADP + Glycerate 1,3-bisphosphate; rate law Michaelis-Menten; pH 8, 22 °C; Km(ATP) 0.0041 M, concentration(ATP) 0 to 0.041 M
  - Glycerate 3-phosphate + ATP => Glycerate 1,3-bisphosphate + ADP; rate law Michaelis-Menten; recombinant; pH 7.8, 25 °C; concentration(Mg2+) 0.01 M, Km(ATP) 0.0005 M, concentration(Glycerate 3-phosphate) 0.000293 to 0.00585 M, concentration(ATP) 5e-05 to 0.005 M, concentration(unknown compound) 0.0002 mg/ml
  - Glycerate 3-phosphate + ATP => ADP + Glycerate 1,3-bisphosphate; rate law Michaelis-Menten; recombinant; pH 7.8, 25 °C; Km(Glycerate 3-phosphate) 0.00062 M, concentration(unknown compound) 0.0002 mg/ml, concentration(Glycerate 3-phosphate) 0 to 0.001 M, concentration(ATP) 0.0001 to 0.0167 M
  - Glycerate 3-phosphate + ATP => ADP + Glycerate 1,3-bisphosphate; rate law Michaelis-Menten; recombinant; pH 7.8, 25 °C; concentration(unknown compound) 0.0002 mg/ml, concentration(Glycerate 3-phosphate) 0 to 0.0001 M, concentration(Mg2+) 0.005 M, concentration(ATP) 0.0001 to 0.01 M, Km(Glycerate 3-phosphate) 0.00063 M
Saccharomyces cerevisiae: phosphoglycerate kinase (EC 2.7.2.3), PGK1 (P00560). Source: Kinetic Studies on the reaction catalyzed by Phosphoglycerate Kinase. I. The Effect of Mg2+ and Adenosine 5'-Triphosphate (PMID 14159303).
  - Glycerate 3-phosphate + ATP => ADP + Glycerate 1,3-bisphosphate; cofactor Mg2+; rate law Michaelis-Menten; pH 7.8, 25 °C; concentration(Mg2+) 0.0001 M, concentration(Glycerate 3-phosphate) 0.002 M, concentration(unknown compound) 0.0002 mg/ml, Km(ATP) 0.00035 M, concentration(ATP) 0 to 0.001 M
  - ATP + Glycerate 3-phosphate => ADP + Glycerate 1,3-bisphosphate; cofactor Mg2+; rate law Michaelis-Menten; pH 7.8, 25 °C; concentration(ATP) 0 to 0.001 M, concentration(Glycerate 3-phosphate) 0.002 M, concentration(Mg2+) 0.00025 M, Km(ATP) 0.00015 M, concentration(unknown compound) 0.0002 mg/ml
  - ATP + Glycerate 3-phosphate => ADP + Glycerate 1,3-bisphosphate; cofactor Mg2+; rate law Michaelis-Menten; pH 7.8, 25 °C; Km(ATP) 7.4e-05 M, concentration(unknown compound) 0.0002 mg/ml, concentration(Mg2+) 0.0005 M, concentration(ATP) 0 to 0.001 M, concentration(Glycerate 3-phosphate) 0.002 M
  - Glycerate 3-phosphate + ATP => Glycerate 1,3-bisphosphate + ADP; cofactor Mg2+; rate law Michaelis-Menten; pH 7.8, 25 °C; concentration(ATP) 0 to 0.001 M, concentration(Mg2+) 0.00075 M, concentration(unknown compound) 0.0002 mg/ml, Km(ATP) 4.9e-05 M, concentration(Glycerate 3-phosphate) 0.002 M
  - ATP + Glycerate 3-phosphate => Glycerate 1,3-bisphosphate + ADP; cofactor Mg2+; rate law Michaelis-Menten; pH 7.8, 25 °C; concentration(Mg2+) 0.001 M, concentration(ATP) 0 to 0.001 M, concentration(unknown compound) 0.0002 mg/ml, concentration(Glycerate 3-phosphate) 0.002 M, Km(ATP) 4.2e-05 M
  - Glycerate 3-phosphate + ATP => Glycerate 1,3-bisphosphate + ADP; cofactor Mg2+; rate law Michaelis-Menten; pH 7.8, 25 °C; concentration(unknown compound) 0.0002 mg/ml, concentration(Glycerate 3-phosphate) 0.002 M, concentration(Mg2+) 0 to 0.001 M, concentration(ATP) 0.0001 M, Km(Mg2+) 0.00027 M
  - Glycerate 3-phosphate + ATP => ADP + Glycerate 1,3-bisphosphate; cofactor Mg2+; rate law Michaelis-Menten; pH 7.8, 25 °C; concentration(Mg2+) 0 to 0.001 M, concentration(Glycerate 3-phosphate) 0.002 M, Km(Mg2+) 0.00011 M, concentration(ATP) 0.00025 M, concentration(unknown compound) 0.0002 mg/ml
  - Glycerate 3-phosphate + ATP => Glycerate 1,3-bisphosphate + ADP; cofactor Mg2+; rate law Michaelis-Menten; pH 7.8, 25 °C; concentration(Mg2+) 0 to 0.001 M, concentration(unknown compound) 0.0002 mg/ml, concentration(ATP) 0.0005 M, Km(Mg2+) 5.2e-05 M, concentration(Glycerate 3-phosphate) 0.002 M
  - ATP + Glycerate 3-phosphate => Glycerate 1,3-bisphosphate + ADP; cofactor Mg2+; rate law Michaelis-Menten; pH 7.8, 25 °C; concentration(Mg2+) 0 to 0.001 M, concentration(ATP) 0.00075 M, concentration(unknown compound) 0.0002 mg/ml, Km(Mg2+) 3.9e-05 M, concentration(Glycerate 3-phosphate) 0.002 M
  - Glycerate 3-phosphate + ATP => ADP + Glycerate 1,3-bisphosphate; cofactor Mg2+; rate law Michaelis-Menten; pH 7.8, 25 °C; concentration(Glycerate 3-phosphate) 0.002 M, Km(Mg2+) 3.1e-05 M, concentration(unknown compound) 0.0002 mg/ml, concentration(Mg2+) 0 to 0.001 M, concentration(ATP) 0.001 M
  - ATP + Glycerate 3-phosphate => ADP + Glycerate 1,3-bisphosphate; cofactor Mg2+; rate law Michaelis-Menten; pH 9, 25 °C; concentration(unknown compound) 0.0002 mg/ml, Km(Mg2+) 0.00032 M, concentration(Mg2+) 0 to 0.001 M, concentration(Glycerate 3-phosphate) 0.002 M, concentration(ATP) 0.0001 M
  - Glycerate 3-phosphate + ATP => ADP + Glycerate 1,3-bisphosphate; cofactor Mg2+; rate law Michaelis-Menten; pH 9, 25 °C; concentration(unknown compound) 0.0002 mg/ml, concentration(Mg2+) 0 to 0.001 M, Km(Mg2+) 0.00013 M, concentration(ATP) 0.00025 M, concentration(Glycerate 3-phosphate) 0.002 M
  - Glycerate 3-phosphate + ATP => ADP + Glycerate 1,3-bisphosphate; cofactor Mg2+; rate law Michaelis-Menten; pH 9, 25 °C; concentration(Glycerate 3-phosphate) 0.002 M, concentration(ATP) 0.0005 M, concentration(Mg2+) 0 to 0.001 M, Km(Mg2+) 6.6e-05 M, concentration(unknown compound) 0.0002 mg/ml
  - ATP + Glycerate 3-phosphate => ADP + Glycerate 1,3-bisphosphate; cofactor Mg2+; rate law Michaelis-Menten; pH 9, 25 °C; concentration(Mg2+) 0 to 0.001 M, concentration(ATP) 0.00075 M, concentration(Glycerate 3-phosphate) 0.002 M, Km(Mg2+) 4.6e-05 M, concentration(unknown compound) 0.0002 mg/ml
  - ATP + Glycerate 3-phosphate => ADP + Glycerate 1,3-bisphosphate; cofactor Mg2+; rate law Michaelis-Menten; pH 9, 25 °C; Km(Mg2+) 4e-05 M, concentration(Mg2+) 0 to 0.001 M, concentration(Glycerate 3-phosphate) 0.002 M, concentration(unknown compound) 0.0002 mg/ml, concentration(ATP) 0.001 M
Saccharomyces cerevisiae: phosphoglycerate kinase (EC 2.7.2.3), PGK1 (P00560). Source: A comparison of the reactivity and stability of wild type and His388----Gln mutant phosphoglycerate kinase from yeast (PMID 1765074).
  - ATP + Glycerate 3-phosphate => ADP + Glycerate 1,3-bisphosphate; recombinant; pH 7.5, 25 °C; concentration(Glycerate 3-phosphate) 0 to 0.01 M, Km(Glycerate 3-phosphate) 0.0006 M, concentration(ATP) 0 to 0.004 M, Km(ATP) 0.00033 M, Vmax 0.0085 katal g^-1
Saccharomyces cerevisiae: phosphoglycerate kinase (EC 2.7.2.3), PGK1 (P00560). Source: Measuring enzyme activities under standardized in vivo-like conditions for systems biology (PMID 20067525).
  - ATP + Glycerate 3-phosphate => ADP + Glycerate 1,3-bisphosphate; concentration(ATP) 0.001 M, concentration(Glycerate 3-phosphate) 0.005 M, Vmax 0.0001667 ± 1.667e-05 mol s^-1 g^-1
  - Glycerate 3-phosphate + ATP => Glycerate 1,3-bisphosphate + ADP; concentration(Glycerate 3-phosphate) 0.005 M, Vmax 0.0001567 ± 5e-06 mol s^-1 g^-1, concentration(ATP) 0.01 M